EC 4.2.3.42: aphidicolan-16beta-ol synthase

Other names: ACS
Class: Lyases (EC 4.-.-.-) > Carbon-oxygen lyases (EC 4.2.-.-) > Acting on phosphates (EC 4.2.3.-)
Reaction catalysed:
- 9alpha-copalyl diphosphate + H2O = aphidicolan-16beta-ol + diphosphate
Rhea reactions: 9alpha-copalyl diphosphate + H2O = aphidicolan-16beta-ol + diphosphate (RHEA:26213)
Comments:
- A bifunctional enzyme which also has EC 5.5.1.14 activity.
- Aphidicolan-16beta-ol is a precursor of aphidicolin, a specific inhibitor of EC 2.7.7.7.
Cofactors recorded on its proteins: Mg(2+) (1)
Pathways recorded on its proteins:
- Mycotoxin biosynthesis (1)

Swiss-Prot proteins (1 in 1 organisms):
- Neocamarosporium betae (Beet black rot fungus) (Pleospora betae): ACS (Q96WT2)
